D-sorbitol degradation II (SORBDEG-PWY)

Organism: Pseudomonas aeruginosa PAO1
Source: PAMDB

Metabolites
Hydrogen ion; NADH; NAD+; D-fructose 6-phosphate; D-sorbitol 6-phosphate; β-D-fructofuranose 6-phosphate